3-demethoxyubiquinone 3-hydroxylase (NADH)
KEGG ortholog K28034
Symbol: COQ7
EC: 1.14.13.253

Reactions catalysed
  2-Polyprenyl-3-methyl-6-methoxy-1,4-benzoquinone + NADH + Oxygen <=> 2-Polyprenyl-3-methyl-5-hydroxy-6-methoxy-1,4-benzoquinone + NAD+ + H2O (R13408)

Pathways
  Ubiquinone and other terpenoid-quinone biosynthesis (map00130)
  Metabolic pathways (map01100)
  Biosynthesis of secondary metabolites (map01110)
  Biosynthesis of cofactors (map01240)

Modules
  Ubiquinone biosynthesis, eukaryotes, 4-hydroxybenzoate + polyprenyl-PP => ubiquinone (M00128)

Diseases
  Distal hereditary motor neuropathies (H00856)
  Coenzyme Q10 deficiency (H00999)

Functional classification
  Enzymes > 1. Oxidoreductases > 1.14  Acting on paired donors, with incorporation or reduction of molecular oxygen > 1.14.13  With NADH or NADPH as one donor, and incorporation of one atom of oxygen into the other donor > 1.14.13.253  3-demethoxyubiquinone 3-hydroxylase (NADH)

Genes in model organisms
  Homo sapiens (human): COQ7
  Mus musculus (house mouse): Coq7
  Drosophila melanogaster (fruit fly): Coq7
  Caenorhabditis elegans (nematode): clk-1
  Saccharomyces cerevisiae (budding yeast): CAT5
  Rattus norvegicus (rat): Coq7
  Danio rerio (zebrafish): coq7
  Schizosaccharomyces pombe (fission yeast): coq7

Cross-references
  COG: COG2941
  GO: 0008682

References
  Marbois BN and Clarke CF. The COQ7 gene encodes a protein in saccharomyces cerevisiae necessary for ubiquinone biosynthesis. J Biol Chem 271:2995-3004 (1996) PMID:8621692
  Lu TT et al. Aging-associated enzyme human clock-1: substrate-mediated reduction of the diiron center for 5-demethoxyubiquinone hydroxylation. Biochemistry 52:2236-44 (2013) doi:10.1021/bi301674p
